Tricarboxylic acid cycle in Cricetulus griseus (Chinese hamster) (Cricetulus barabensis griseus)

Class: Carbohydrate metabolism

Member: Succinate dehydrogenase cytochrome b560 subunit, mitochondrial, gene SDHC, UniProt P70097
  Cofactors: heme b
  Location: Mitochondrion inner membrane; Multi-pass membrane protein
  Function: Membrane-anchoring subunit of succinate dehydrogenase (SDH) that is involved in complex II of the mitochondrial electron transport chain and is responsible for transferring electrons from succinate to ubiquinone (coenzyme Q) (PubMed:7592812). SDH also oxidizes malate to the non-canonical enol form of oxaloacetate, enol-oxaloacetate. Enol-oxaloacetate, which is a potent inhibitor of the succinate dehydrogenase activity, is further isomerized into keto-oxaloacetate (By similarity).
  Evidence for the pathway: experimental (PMID:7592812)
